MNXR156805: Exchange/Demand Reaction

Reaction: Ganglioside GM3 (homo sapiens) [side 1] = Ganglioside GM3 (homo sapiens) [side 2]
Mass and charge balanced. Transport between compartments.
Compounds:
- Ganglioside GM3 (homo sapiens) (MNXM8636; biggM:gm3_hs), C42H72N2O21*, charge -1, SMILES [*]C(=O)N[C@@H](CO[C@@H]1O[C@H](CO)[C@@H](O[C@@H]2O[C@H](CO)[C@H](O)[C@H](O[C@]3(C(=O)[O-])C[C@H](O)[C@@H](NC(C)=O)C([C@H](O)[C@H](O)CO)O3)[C@H]2O)[C@H](O)[C@H]1O)[C@H](O)/C=C/CCCCCCCCCCCCC

The same reaction in each source database:
- BiGG EX_gm3_hs_e (Exchange/Demand Reaction): Ganglioside GM3 (homo sapiens) [model boundary] = Ganglioside GM3 (homo sapiens) [extracellular]
